# xyloglucan 6-xylosyltransferase
KEGG ortholog K08238
Symbol: XXT
EC: 2.4.2.39

[Functional classification]
* KEGG Orthology (KO) > Brite Hierarchies > Protein families: metabolism > Glycosyltransferases
* Enzymes > 2. Transferases > 2.4  Glycosyltransferases > 2.4.2  Pentosyltransferases > 2.4.2.39  xyloglucan 6-xylosyltransferase
* Glycosyltransferases > Polysaccharide > Structural polysaccharide

[Genes in model organisms]
* Arabidopsis thaliana (thale cress): XXT4, XXT5, XT1, XT2, XXT3
* Oryza sativa japonica (Japanese rice): GT2, OsJ_27597, GT3, 9269659

[Cross-references]
* GO: 0033843
* CAZy: GT34

[References]
* Cavalier DM and Keegstra K. Two xyloglucan xylosyltransferases catalyze the addition of multiple xylosyl residues to cellohexaose. J Biol Chem 281:34197-207 (2006) doi:10.1074/jbc.M606379200
* Vuttipongchaikij S et al. Arabidopsis GT34 family contains five xyloglucan alpha-1,6-xylosyltransferases. New Phytol 195:585-595 (2012) doi:10.1111/j.1469-8137.2012.04196.x
